A compound

[Properties]
Formula: C10H10O6
Exact mass: 226.0477
Mol weight: 226.18

[Reactions]
this compound <=> Phenylpyruvate + H2O + CO2 (R01373, EC 4.2.1.51, 4.2.1.91)
Chorismate <=> this compound (R01715, EC 5.4.99.5)
this compound + NAD+ <=> 3-(4-Hydroxyphenyl)pyruvate + CO2 + NADH + H+ (R01728, EC 1.3.1.12)
this compound + NADP+ <=> 3-(4-Hydroxyphenyl)pyruvate + CO2 + NADPH + H+ (R01730, EC 1.3.1.13)
Oxaloacetate + L-Arogenate <=> L-Aspartate + this compound (R01731, EC 2.6.1.57, 2.6.1.78)
L-Arogenate + 2-Oxoglutarate <=> this compound + L-Glutamate (R07276, EC 2.6.1.79)
this compound <=> 3-[(4R)-4-Hydroxycyclohexa-1,5-dien-1-yl]-2-oxopropanoate + CO2 (R10934, EC 4.1.1.100)
2-Polyprenylphenol + this compound + Acceptor <=> 2-Polyprenyl-6-hydroxyphenol + Phenylpyruvate + CO2 + Reduced acceptor (R13439, EC 1.97.1.15)
2-Polyprenyl-6-methoxyphenol + this compound + Acceptor <=> 2-Methoxy-6-all-trans-polyprenyl-1,4-benzoquinol + Phenylpyruvate + CO2 + Reduced acceptor (R13440, EC 1.97.1.15)
5-Methoxy-2-methyl-3-(all-trans-polyprenyl)benzene-1,4-diol + this compound + Acceptor <=> 3-Demethylubiquinol + Phenylpyruvate + CO2 + Reduced acceptor (R13441, EC 1.97.1.15)

[Pathways]
Phenylalanine, tyrosine and tryptophan biosynthesis (map00400)
Novobiocin biosynthesis (map00401)
Biosynthesis of various alkaloids (map00996)
Biosynthesis of various antibiotics (map00998)
Biosynthesis of various plant secondary metabolites (map00999)
Biosynthesis of plant secondary metabolites (map01060)
Biosynthesis of phenylpropanoids (map01061)
Biosynthesis of alkaloids derived from shikimate pathway (map01063)
Metabolic pathways (map01100)
Biosynthesis of secondary metabolites (map01110)
Biosynthesis of amino acids (map01230)
Biosynthesis of cofactors (map01240)

[Modules]
Phenylalanine biosynthesis, chorismate => phenylpyruvate => phenylalanine (M00024)
Tyrosine biosynthesis, chorismate => HPP => tyrosine (M00025)
Tyrosine biosynthesis, chorismate => arogenate => tyrosine (M00040)
Bacilysin biosynthesis, prephenate => bacilysin (M00787)
Phenylalanine biosynthesis, chorismate => arogenate => phenylalanine (M00910)

Name of this compound: Prephenate
KEGG compound C00254
Also called: Prephenic acid

[Cross-references]
CAS: 126-49-8
PubChem: 3553
ChEBI: 29934 84387
KNApSAcK: C00019632
PDB-CCD: PRE[PDBj]
J-GLOBAL: J38.009A
